Pathway figure: Composite Enzyme-Gene Network of Key Metabolites and Targets
Paper: Integrated Metabolomics and Network Pharmacology to Reveal the Mechanisms of Forsythia suspensa Extract Against Respiratory Syncytial Virus. Haitao Du, et al. Int J Mol Sci. 2025 Jun;26(11). PMC12155444, F6
Text mining of the figure suggests these Homo sapiens genes: UGDH, GALT, UGP2, GALE, DGKI, DGKE, AGK, UPP2, DGKG, PLD2, DGKD, TYMP, DGKZ, BAAT, DGKB, AN, ADA, LTC4S, LAP3, GGT1, RELA, TH

Caption: Composite Enzyme-Gene Network of Key Metabolites and Targets. (A) Potential targets associated with differential metabolites in FS anti-RSV based on MetScape; (B) Network of FS key components—targets, metabolic pathways, and metabolites. Note: Green circular nodes represent active components of FS, red rectangular nodes represent anti-RSV targets, yellow diamond nodes represent pathways, and blue V-shaped nodes represent metabolites. The network demonstrates the pharmacological basis of FS components’ anti-RSV efficacy from both the perspective of innate immunity and metabolites
